MNXR146042: phosphatidylinositol-4,5-bisphosphate 3-kinase

Reaction: H(+) + ADP + 1-phosphatidyl-1D-myo-inositol 3,4,5-trisphosphate = ATP + a 1-phosphatidyl-1D-myo-inositol 4,5-bisphosphate
Mass and charge balanced.
Compounds:
- H(+) (MNXM1; mnx:PROTON), H, charge 1, SMILES [H+]
- ADP (MNXM40333; chebi:456216), C10H12N5O10P2, charge -3, SMILES NC1=NC=NC2=C1N=CN2[C@@H]1O[C@H](COP(=O)([O-])OP(=O)([O-])[O-])[C@@H](O)[C@H]1O
- 1-phosphatidyl-1D-myo-inositol 3,4,5-trisphosphate (MNXM726365; metacycM:PHOSPHATIDYLINOSITOL-345-TRIPHOSPHATE), C11H13O22P4*2, charge -7, SMILES [*]C(=O)OC[C@H](COP(=O)([O-])O[C@H]1[C@H](O)[C@@H](OP(=O)([O-])[O-])[C@H](OP(=O)([O-])[O-])[C@@H](OP(=O)([O-])[O-])[C@H]1O)OC([*])=O
- ATP (MNXM3; chebi:30616), C10H12N5O13P3, charge -4, SMILES NC1=NC=NC2=C1N=CN2[C@@H]1O[C@H](COP(=O)([O-])OP(=O)([O-])OP(=O)([O-])[O-])[C@@H](O)[C@H]1O
- a 1-phosphatidyl-1D-myo-inositol 4,5-bisphosphate (MNXM732416; metacycM:PHOSPHATIDYL-MYO-INOSITOL-45-BISPHOSPHA), C11H14O19P3*2, charge -5, SMILES [*]C(=O)OC[C@H](COP(=O)([O-])O[C@@H]1[C@H](O)[C@H](O)[C@@H](OP(=O)([O-])[O-])[C@H](OP(=O)([O-])[O-])[C@H]1O)OC([*])=O
EC numbers: 2.7.1.153 (phosphatidylinositol-4,5-bisphosphate 3-kinase)

The same reaction in each source database:
- MetaCyc 2.7.1.153-RXN: a 1-phosphatidyl-1D-myo-inositol 4,5-bisphosphate + ATP => 1-phosphatidyl-1D-myo-inositol 3,4,5-trisphosphate + ADP + H+
